Nucleoli
Organism: Homo sapiens
Source: HPA subcellular, main location

Members (243):
1. AATF, ADAMTS12, ADAR, ADTRP, ALG14, ANKRD30A, ANKRD30B, ARPP21, ATG10, ATP13A3, ATP6V1G1, AXIN1, B3GNT5, BAHCC1, BATF2, BATF3, BCAS3, BLCAP, BRF2, BTBD16, CA13, CABLES2, CAPS2, CCDC137, CCDC149, CCDC7, CCNO, CDCA8, CMSS1, CRIP2, CT47A11, CT47B1, CUSTOS, DCUN1D5, DDX10, DDX27, DDX31, DDX47, DDX50, DDX55, DDX56, DEPDC7, DFFB, DGKQ, DHX33, DUSP1, EIF3L, ETV6, EXOSC5, EXOSC9
2. FAM133A, FAM133B, FKBP15, FOXI1, GET3, GLCCI1, GNL3L, GPATCH4, GPER1, GPRIN3, GTSF1L, HDDC2, HDHD3, HMGXB3, HOMEZ, HS1BP3, HSBP1, IMP3, IMP4, INTS3, IQCF3, KIAA1755, KLHDC4, KRI1, LHFPL6, LIAT1, LLPH, LRRC40, LSM3, LURAP1L, MCEE, MED12L, MED16, METTL25B, MIF4GD, MIS18BP1, MOB1A, MOB2, MPPED2, MXRA8, MYBBP1A, MYCN, MYRFL, NAA50, NAT10, NCKAP5, NCOA4, NIP7, NKRF, NLE1
3. NOC4L, NOL10, NOL11, NOL6, NOL8, NOL9, NOM1, NOP14, NOP16, NOP2, NOP53, NOVA1, NPR1, NSMAF, NUDT8, NVL, OLFM1, OSGIN2, OSMR, PAK1IP1, PAX9, PFKFB4, PHLDA2, PIGO, PINX1, PITX1, PLEK, PNO1, PNPLA3, POP1, PPIL1, PPM1E, PPP1R7, PRAG1, PRDM1, PRR29, PRR35, PUM3, PWP2, PYHIN1, RAD51, RAD51AP2, RBM19, RBM28, RBM34, RBM43, RDM1, REV1, RNF144B, RNFT1
4. RORA, RPF1, RPL18A, RPL22, RPL22L1, RPL27, RPL7A, RPP38, RPS19BP1, RRP12, RRP7A, RRS1, RSPH14, SCAND3, SELENBP1, SENP3, SERTAD3, SETMAR, SGF29, SH2D7, SIPA1, SLC6A15, SLX9, SMG6, SMKR1, SNAPC1, SNRNP35, SP5, SPTBN4, SRP14, STAG3, TAF1B, TBC1D1, TBL3, TENM2, TERB2, TMA16, TMEM151A, TMEM217, TNFAIP1, TPCN2, TRA2A, TRIM27, TRIM52, TRIM60, TSEN15, UBE2T, UBE2W, URB2, USHBP1
5. UTP11, UTP14A, UTP14C, UTP20, UTP23, UTP3, UTP6, VSX1, WDCP, WDR3, WDR36, WDR46, WDSUB1, WEE1, XNDC1N, XRN2, ZCCHC2, ZMYND8, ZNF106, ZNF136, ZNF146, ZNF16, ZNF175, ZNF275, ZNF286A, ZNF324B, ZNF330, ZNF483, ZNF507, ZNF519, ZNF57, ZNF583, ZNF593, ZNF678, ZNF71, ZNF713, ZNF790, ZNF80, ZNF837, ZNF853, ZNF865, ZSCAN1, ZXDC